Reaction: S-adenosyl-L-homocysteine + cyclosporin A + H(+) = S-adenosyl-L-methionine + cyclosporin A metabolite M21
Mass and charge balanced.
Compounds:
- S-adenosyl-L-homocysteine (MNXM1102167; chebi:57856), C14H20N6O5S, charge 0, SMILES NC1=NC=NC2=C1N=CN2[C@@H]1O[C@H](CSCC[C@H]([NH3+])C(=O)[O-])[C@@H](O)[C@H]1O
- cyclosporin A (MNXM1371321; chebi:4031), C62H111N11O12, charge 0, SMILES C/C=C/C[C@@H](C)[C@@H](O)[C@H]1C(=O)N[C@@H](CC)C(=O)N(C)CC(=O)N(C)[C@@H](CC(C)C)C(=O)N[C@@H](C(C)C)C(=O)N(C)[C@@H](CC(C)C)C(=O)N[C@@H](C)C(=O)N[C@H](C)C(=O)N(C)[C@@H](CC(C)C)C(=O)N(C)[C@@H](CC(C)C)C(=O)N(C)[C@@H](C(C)C)C(=O)N1C
- H(+) (MNXM1; mnx:PROTON), H, charge 1, SMILES [H+]
- S-adenosyl-L-methionine (MNXM1363767; chebi:59789), C15H23N6O5S, charge 1, SMILES C[S+](CC[C@H]([NH3+])C(=O)[O-])C[C@H]1O[C@@H](N2C=NC3=C2N=CN=C3N)[C@H](O)[C@@H]1O
- cyclosporin A metabolite M21 (MNXM744615; chebi:140171), C61H109N11O12, charge 0, SMILES C/C=C/C[C@@H](C)[C@@H](O)[C@H]1C(=O)N[C@@H](CC)C(=O)N(C)CC(=O)N[C@@H](CC(C)C)C(=O)N[C@@H](C(C)C)C(=O)N(C)[C@@H](CC(C)C)C(=O)N[C@@H](C)C(=O)N[C@H](C)C(=O)N(C)[C@@H](CC(C)C)C(=O)N(C)[C@@H](CC(C)C)C(=O)N(C)[C@@H](C(C)C)C(=O)N1C

The same reaction in each source database:
- BiGG: S-Adenosyl-L-methionine + AM4N (cyclosporine) = S-Adenosyl-L-homocysteine + H+ + Cyclosporine
- VMH: h + S-Adenosyl-L-homocysteine + cyclosporine => S-Adenosyl-L-methionine + AM4N (cyclosporine)

Names: Demethylation of cyclosporine to AM4N in hepatocytes

Source identifiers: BiGG AM4NCShr, VMH AM4NCShr
MetaNetX MNXR154631
